Phenylpropanoid biosynthesis (pathway)

ModelSEED model template for mycobacteria. Each reaction is followed by the functional roles that bring it into a model.

NADPH + H+ + Caffeyl aldehyde <=> NADP + Caffeyl alcohol (rxn04425; conditional)
  requires: cinnamyl-alcohol dehydrogenase (EC 1.1.1.195)
S-Adenosyl-L-methionine + Caffeyl aldehyde <=> S-Adenosyl-homocysteine + H+ + Ferulaldehyde (rxn04428; conditional)
NADP + CoA + Ferulaldehyde <=> NADPH + H+ + Feruloyl-CoA (rxn01570; conditional)
ATP + CoA + Ferulate <=> PPi + AMP + Feruloyl-CoA (rxn01571; conditional)
S-Adenosyl-L-methionine + Isoeugenol <=> S-Adenosyl-homocysteine + H+ + Isomethyleugenol (rxn05007; conditional)
N1,N5,N10-Triferuloyl spermidine => N1,N5,N10-Tricaffeoyl spermidine (rxn15889; gapfilling)
N1,N5,N10-Triferuloyl spermidine => N1,N5,N10-Tri-(hydroxyferuloyl)-spermidine (rxn15890; gapfilling)
S-Adenosyl-L-methionine + N1,N5,N10-Tri-(hydroxyferuloyl)-spermidine <=> S-Adenosyl-homocysteine + H+ + N1,N5-Tri-di(hydroxyferuloyl)-N10-sinapoyl-spermidine (rxn15891; gapfilling)
S-Adenosyl-L-methionine + Eugenol <=> S-Adenosyl-homocysteine + H+ + O-Methyleugenol (rxn24200; gapfilling)
S-Adenosyl-L-methionine + Chavicol <=> S-Adenosyl-homocysteine + H+ + Estragole (rxn24201; gapfilling)
ATP + CoA + Sinapate <=> PPi + AMP + Sinapoyl-CoA (rxn01590; conditional)
S-Adenosyl-L-methionine + 5-Hydroxyferulate <=> S-Adenosyl-homocysteine + H+ + Sinapate (rxn01712; conditional)
UDP-glucose + Sinapate <=> UDP + 1-O-Sinapoyl-beta-D-glucose (rxn01713; conditional)
  requires: sinapate 1-glucosyltransferase (EC 2.4.1.120)
L-Malate + 1-O-Sinapoyl-beta-D-glucose <=> D-Glucose + Sinapoyl malate (rxn02382; conditional)
L-Malate + 1-O-Sinapoyl-beta-D-glucose <=> beta-D-Glucose + Sinapoyl malate (rxn15399; gapfilling)
L-Malate + 1-O-Sinapoyl-beta-D-glucose <=> Sinapoyl malate + alpha-D-Glucose (rxn15400; gapfilling)
NADPH + O2 + H+ + Ferulate <=> H2O + NADP + 5-Hydroxyferulate (rxn02554; conditional)
ATP + CoA + 5-Hydroxyferulate <=> PPi + AMP + 5-Hydroxyferuloyl-CoA (rxn04437; conditional)
S-Adenosyl-L-methionine + 5-Hydroxyferuloyl-CoA <=> S-Adenosyl-homocysteine + H+ + Sinapoyl-CoA (rxn04432; conditional)
H2O + NAD + Ferulaldehyde <=> NADH + 2 H+ + Ferulate (rxn03970; conditional)
H2O + NADP + Ferulaldehyde <=> NADPH + 2 H+ + Ferulate (rxn03971; conditional)